Organism: Nocardioides sp. (strain ATCC BAA-499 / JS614)

Member: Pyridoxal 5'-phosphate synthase subunit PdxT, gene pdxT (Noca_2382), UniProt A1SJA2, EC 4.3.3.6, 3.5.1.2
  aldehydo-D-ribose 5-phosphate + D-glyceraldehyde 3-phosphate + L-glutamine = pyridoxal 5'-phosphate + L-glutamate + phosphate + 3 H2O + H(+) [RHEA:31507]
  L-glutamine + H2O = L-glutamate + NH4(+) [RHEA:15889]
  Function: Catalyzes the hydrolysis of glutamine to glutamate and ammonia as part of the biosynthesis of pyridoxal 5'-phosphate. The resulting ammonia molecule is channeled to the active site of PdxS.
  Evidence for the pathway: by sequence model

Pathway: pyridoxal 5'-phosphate biosynthesis (cofactor biosynthesis) in Nocardioides sp. (strain ATCC BAA-499 / JS614).
